Protein: RAPH1 (Ras association (RalGDS/AF-6) and pleckstrin homology domains 1)
Species: Homo sapiens
Database: PhosphoSitePlus regulatory sites
Protein type: Adaptor/scaffold; Motility/polarity/chemotaxis
UniProt: Q70E73

Modified sites with a known effect (12):
- Y366 phosphorylation: LFKNPQNyLLGKKET | domain RA | function: molecular association, regulation | process: cell motility, induced | note: Lpd-Scar/WAVE interaction is positively regulated by c-Abl and c-Src, breast cancer cell invasion | PMID 26996666
- Y426 phosphorylation: LLRASGIyYVPKGKA | domain PH | function: molecular association, regulation | process: cell motility, induced | note: Lpd-Scar/WAVE interaction is positively regulated by c-Abl and c-Src, breast cancer cell invasion | PMID 26996666
- Y456 phosphorylation: NVYYGQDyRNKYKAP | domain PH | function: molecular association, regulation | process: cell motility, induced | note: Lpd-Scar/WAVE interaction is positively regulated by c-Abl and c-Src, breast cancer cell invasion | PMID 26996666
- Y466 phosphorylation: KYKAPTDyCLVLKHP | domain PH | function: molecular association, regulation | process: cell motility, induced | note: Lpd-Scar/WAVE interaction is positively regulated by c-Abl and c-Src, breast cancer cell invasion | PMID 26996666
- Y481 phosphorylation: QIQKKSQyIKYLCCD | domain PH | function: molecular association, regulation | process: cell motility, induced | note: Lpd-Scar/WAVE interaction is positively regulated by c-Abl and c-Src, breast cancer cell invasion | PMID 26996666
- Y510 phosphorylation: AKYGKQLyMNYQEAL | function: molecular association, regulation | process: cell motility, induced | note: Lpd-Scar/WAVE interaction is positively regulated by c-Abl and c-Src, breast cancer cell invasion | PMID 26996666
- Y513 phosphorylation: GKQLYMNyQEALKRT | function: molecular association, regulation | process: cell motility, induced | note: Lpd-Scar/WAVE interaction is positively regulated by c-Abl and c-Src, breast cancer cell invasion | PMID 26996666
- S1066 phosphorylation: DSVVEFPsPPSDSDF | function: intracellular localization | process: cell motility, induced | protein binding: VASP (disrupted) | note: regulates MENA localization | PMID 37632751
- S1069 phosphorylation: VEFPSPPsDSDFPPP | function: intracellular localization | process: cell motility, induced | protein binding: VASP (disrupted) | note: regulates MENA localization | PMID 37632751
- S1071 phosphorylation: FPSPPSDsDFPPPPP | function: intracellular localization | process: cell motility, induced | protein binding: VASP (disrupted) | note: regulates MENA localization | PMID 37632751
- T1123 phosphorylation: VKKAPPPtRPKRNDS | function: intracellular localization | process: cell motility, induced | protein binding: VASP (disrupted) | note: regulates MENA localization | PMID 37632751
- Y1226 phosphorylation: GGSHISGyATLRRGP | function: molecular association, regulation | process: cell motility, induced | note: Lpd-Scar/WAVE interaction is positively regulated by c-Abl and c-Src, breast cancer cell invasion | PMID 26996666
